Organism: Bacillus velezensis (strain DSM 23117 / BGSC 10A6 / LMG 26770 / FZB42) (Bacillus amyloliquefaciens subsp. plantarum)

Member: Phosphate acyltransferase, gene plsX (RBAM_015720), UniProt A7Z4K9, EC 2.3.1.274
  a fatty acyl-[ACP] + phosphate = an acyl phosphate + holo-[ACP] [RHEA:42292]
  Location: Cytoplasm
  Function: Catalyzes the reversible formation of acyl-phosphate (acyl-PO(4)) from acyl-[acyl-carrier-protein] (acyl-ACP). This enzyme utilizes acyl-ACP as fatty acyl donor, but not acyl-CoA.
  Evidence for the pathway: by sequence model
Member: Glycerol-3-phosphate acyltransferase, gene plsY (RBAM_017880), UniProt A7Z575, EC 2.3.1.275
  an acyl phosphate + sn-glycerol 3-phosphate = a 1-acyl-sn-glycero-3-phosphate + phosphate [RHEA:34075]
  Location: Cell membrane; Multi-pass membrane protein
  Evidence for the pathway: by sequence model

Pathway: phospholipid metabolism (lipid metabolism) in Bacillus velezensis (strain DSM 23117 / BGSC 10A6 / LMG 26770 / FZB42) (Bacillus amyloliquefaciens subsp. plantarum).
